A compound

[Properties]
- Formula: C20H35NO16
- Exact mass: 545.1956
- Mol weight: 545.489

Name of this compound: alpha-D-Galactosyl-N-acetyllactosamine
KEGG compound C04428

[Cross-references]
- PubChem: 7060
- NIKKAJI: J2.751.134A
